Organism: Nitrosospira multiformis (strain ATCC 25196 / NCIMB 11849 / C 71)

Sub-pathway: 1-deoxy-D-xylulose 5-phosphate from D-glyceraldehyde 3-phosphate and pyruvate
Step 1 of 1: 1-deoxy-D-xylulose-5-phosphate synthase, gene dxs (Nmul_A0236), UniProt Q2YCH7, EC 2.2.1.7
  D-glyceraldehyde 3-phosphate + pyruvate + H(+) = 1-deoxy-D-xylulose 5-phosphate + CO2 [RHEA:12605]
  Cofactors: Mg(2+), thiamine diphosphate
  Function: Catalyzes the acyloin condensation reaction between C atoms 2 and 3 of pyruvate and glyceraldehyde 3-phosphate to yield 1-deoxy-D-xylulose-5-phosphate (DXP).
  Evidence for the pathway: by sequence model

Pathway: 1-deoxy-D-xylulose 5-phosphate biosynthesis (metabolic intermediate biosynthesis) in Nitrosospira multiformis (strain ATCC 25196 / NCIMB 11849 / C 71).
